YKR075C (SGD:S000001783)
GO-CAM causal activity model. Organism: Saccharomyces cerevisiae S288C.

Annotated activities:
- YKR075C has no recorded molecular function [no data found: GO_REF:0000015]
- YKR075C has no recorded biological process [no data found: GO_REF:0000015]
Other statements:
- YKR075C (located in cytoplasm) [high throughput direct assay: PMID 11914276]
- YKR075C (located in nucleus) [high throughput direct assay: PMID 14562095]